idrapril
Homo sapiens, Comparative Toxicogenomics Database, MeSH C076966

Idrapril results in decreased activity of protein:
- ACE (PMID 1383623)
